EC 3.2.1.21: beta-glucosidase (BRENDA) (part 25 of 32)
Reaction: Hydrolysis of terminal, non-reducing beta-D-glucosyl residues with release of beta-D-glucose

Protein in Metschnikowia pulcherrima: best source of beta-glucosidase activity among 60 yeasts isolated from grape musts [Gonzalez-Pombo 2008]
Substrates and products in Metschnikowia pulcherrima: 2-nitrophenyl beta-D-galactopyranoside + H2O -> 2-nitrophenol + beta-D-galactose (product: 2% of the activity with 4-nitrophenyl beta-D-glucopyranoside) [Gonzalez-Pombo 2008]; 4-nitrophenyl beta-D-glucopyranoside + H2O -> 4-nitrophenol + beta-D-glucose [Gonzalez-Pombo 2008]; cellobiose + H2O -> 2 beta-D-glucose (product: 22% of the activity with 4-nitrophenyl beta-D-glucopyranoside) [Gonzalez-Pombo 2008]; enzyme is active against (1-4)beta and (1-2)beta glycosidic linkages [Gonzalez-Pombo 2008]; saccharose + H2O -> D-glucose + D-fructose (product: 5% of the activity with 4-nitrophenyl beta-D-glucopyranoside) [Gonzalez-Pombo 2008]
Activators (+) in Metschnikowia pulcherrima: ethanol (up to 10% v/v, increase in activity to 120%) [Gonzalez-Pombo 2008]; Fe3+ (10 mM, 115% of initial activity) [Gonzalez-Pombo 2008]
Inhibitors (-) in Metschnikowia pulcherrima: D-glucose (enzyme is active and stable in presence of 5 g glucose per l. In presence of 100 g glucose per l, 25% residual activity) [Gonzalez-Pombo 2008]; Mg2+ (10 mM, 22% inhibition) [Gonzalez-Pombo 2008]; not inhibitory: EDTA [Gonzalez-Pombo 2008]; Zn2+ (10 mM, complete inhibition) [Gonzalez-Pombo 2008]
KM in Metschnikowia pulcherrima: 1.5 mM for 4-nitrophenyl beta-D-glucopyranoside (pH 4.5, 23°C) [Gonzalez-Pombo 2008]
Subunits in Metschnikowia pulcherrima: oligomer (x * 49000, SDS-PAGE) [Gonzalez-Pombo 2008]
Molecular weight in Metschnikowia pulcherrima: 49000 Da (x * 49000, SDS-PAGE) [Gonzalez-Pombo 2008]; 400000 Da (gel filtration) [Gonzalez-Pombo 2008]
pH optimum in Metschnikowia pulcherrima: 4.5 [Gonzalez-Pombo 2008]
Temperature optimum in Metschnikowia pulcherrima: 50 °C [Gonzalez-Pombo 2008]
pI in Metschnikowia pulcherrima: 4.2 (isoelectric focusing) [Gonzalez-Pombo 2008]
pH stability in Metschnikowia pulcherrima: 4 (unstable below) [Gonzalez-Pombo 2008]
Thermal stability in Metschnikowia pulcherrima: 4 °C (pH 4.5-7.0, half-life 50 h) [Gonzalez-Pombo 2008]; 23 °C (pH 4.5-7.0, half-life 5 h) [Gonzalez-Pombo 2008]
Storage in Metschnikowia pulcherrima: 23°C, pH 4.5-7.0, half-life 5 h [Gonzalez-Pombo 2008]; 4°C, pH 4.5-7.0, half-life 50 h [Gonzalez-Pombo 2008]
Organic solvents in Metschnikowia pulcherrima: Ethanol (enzyme is active and stable in presence of 12% v/v ethanol and 5 g per l glucose. Up to 10% ethanol, increase in activity to 120%) [Gonzalez-Pombo 2008]

Protein in Nakazawaea peltata: studied in [Saha 1996]
Natural substrates and products in Nakazawaea peltata: 4-O-beta-D-glucopyranosyl-D-glucose + H2O -> beta-D-glucose + D-glucose (cellobiose) [Saha 1996]; cellohexaose + 5 H2O -> 6 D-glucose [Saha 1996]; cellopentaose + 4 H2O -> 5 D-glucose [Saha 1996]; cellotetraose + 3 H2O -> 4 D-glucose [Saha 1996]; cellotriose + 2 H2O -> 3 D-glucose [Saha 1996]
Substrates and products in Nakazawaea peltata: 4-nitrophenyl beta-D-glucopyranoside + H2O -> 4-nitrophenol + D-glucopyranose [Saha 1996]; cellobiose + H2O -> 2 beta-D-glucose [Saha 1996]
Activators (+) in Nakazawaea peltata: ethanol (11% stimulation at 0.75%, v/v) [Saha 1996]
Inhibitors (-) in Nakazawaea peltata: beta-D-glucose (highly tolerant to glucose inhibition, Ki: 1.4 M) [Saha 1996]
KM in Nakazawaea peltata: 2.3 mM for 4-nitrophenyl-beta-D-glucopyranoside [Saha 1996]; 18 mM for cellohexaose [Saha 1996]; 21 mM for cellopentaose [Saha 1996]; 35 mM for cellotetraose [Saha 1996]; 39 mM for cellotriose [Saha 1996]; 66 mM for cellobiose [Saha 1996]
Specific activity in Nakazawaea peltata: 108 µmol/min/mg [Saha 1996]
Localisation in Nakazawaea peltata: extracellular (best enzyme synthesis if cells grown on glucose) [Saha 1996]
Source tissue in Nakazawaea peltata: cell culture [Saha 1996]
Subunits in Nakazawaea peltata: monomer (1 * 43000, SDS-PAGE) [Saha 1996]
Molecular weight in Nakazawaea peltata: 43000 Da (gel filtration) [Saha 1996]
pH optimum in Nakazawaea peltata: 5 [Saha 1996]
Temperature optimum in Nakazawaea peltata: 50 °C [Saha 1996]
Purification in Nakazawaea peltata: to homogeneity, chromatography steps [Saha 1996]

Protein in Sus scrofa: studied in [Pocsi 1988]
Substrates and products in Sus scrofa: 4-nitrophenyl alpha-L-arabinofuranoside + H2O -> 4-nitrophenol + alpha-L-arabinofuranose [Pocsi 1988]; 4-nitrophenyl beta-D-fucoside + H2O -> 4-nitrophenol + beta-D-fucose [Pocsi 1988]; 4-nitrophenyl beta-D-galactoside + H2O -> 4-nitrophenol + beta-D-galactose [Pocsi 1988]; 4-nitrophenyl beta-D-glucopyranoside + H2O -> 4-nitrophenol + D-glucopyranose (single active centre, containing one catalytic site and one saccharide-binding site, major binding determinant is the aglycone moiety, that influences the binding of the carbohydrate moiety) [Pocsi 1988]; 4-nitrophenyl beta-D-xylopyranoside + H2O -> 4-nitrophenol + beta-D-xylose [Pocsi 1988]
Inhibitors (-) in Sus scrofa: 4-aminothiophenyl beta-D-galactopyranoside (competitive inhibition, Ki: 1.3 mM) [Pocsi 1988]; 4-aminothiophenyl beta-D-glucopyranoside (competitve inhibition, Ki: 0.9 mM) [Pocsi 1988]; 4-nitrothiophenyl beta-D-galactopyranoside (competitive inhibition, Ki: 0.12 mM) [Pocsi 1988]; 4-nitrothiophenyl beta-D-glucopyranoside (competitive inhibition, Ki: 0.24 mM) [Pocsi 1988]; 4-nitrothiophenyl beta-D-xyloside (competitive inhibition, Ki: 0.03 mM) [Pocsi 1988]; D-glucono-1,5-lactone (competitive inhibition, Ki: 0.003 mM for 4-nitrophenyl-beta-D-glucopyranoside) [Pocsi 1988]; thiomethyl beta-D-galactopyranoside (competitive inhibition, Ki: 69 mM) [Pocsi 1988]; thiophenyl beta-D-galactopyranoside (competitive inhibition, Ki: 0.67 mM) [Pocsi 1988]; thiophenyl beta-D-glucopyranoside (competitive inhibition, Ki: 0.84 mM) [Pocsi 1988]; thiophenyl beta-D-xyloside (competitive inhibition, Ki: 0.88 mM) [Pocsi 1988]
KM in Sus scrofa: 0.017 mM for 4-nitrophenyl-alpha-L-arabinofuranoside [Pocsi 1988]; 0.033 mM for 4-nitrophenyl-beta-D-xyloside [Pocsi 1988]; 0.09 mM for 4-nitrophenyl-beta-D-glucopyranoside [Pocsi 1988]; 0.23 mM for 4-nitrophenyl-beta-D-galactopyranoside [Pocsi 1988]
Localisation in Sus scrofa: cytosol [Pocsi 1988]
Source tissue in Sus scrofa: renal cortex [Pocsi 1988]
Molecular weight in Sus scrofa: 59000 Da (gel filtration, SDS-PAGE) [Pocsi 1988]
Purification in Sus scrofa: to homogeneity, 2step chromatography [Pocsi 1988]

Protein in Neotermes koshunensis: NkBG (Q8T0W7) (drywood-eating termite) [Ni 2007]
Natural substrates and products in Neotermes koshunensis: cellobiose + H2O -> 2 beta-D-glucose [Ni 2007]
Substrates and products in Neotermes koshunensis: 4-nitrophenyl beta-D-fucopyranoside + H2O -> 4-nitrophenol + beta-D-fucose (high activity) [Ni 2007]; 4-nitrophenyl beta-D-galactopyranoside + H2O -> 4-nitrophenol + beta-D-galactose (low activity) [Ni 2007]; 4-nitrophenyl beta-D-glucopyranoside + H2O -> 4-nitrophenol + beta-D-glucose (low activity) [Ni 2007]; cellobiose + H2O -> 2 beta-D-glucose (high activity) [Ni 2007]; cellotetraose + 3 H2O -> 4 beta-D-glucose (low activity) [Ni 2007]; cellotriose + H2O -> 3 D-glucose (low activity) [Ni 2007]; laminaribiose + H2O -> 2 beta-D-glucose (high activity) [Ni 2007]; laminarin + H2O -> beta-D-glucose (low activity) [Ni 2007]; substrate specificity of the recombinant His-tagged enzyme, gentiobiose, lactose, and salicin are poor substrates, melibiose, palatinose, sophorose, and cellulose are no substrates, overview [Ni 2007]
KM in Neotermes koshunensis: 3.8 mM for cellobiose (pH 5.5, 37°C, recombinant His-tagged enzyme) [Ni 2007]
Specific activity in Neotermes koshunensis: 156.7 µmol/min/mg (purified recombinant His-tagged enzyme) [Ni 2007]
Subunits in Neotermes koshunensis: x * 60000, recombinant His-tagged enzyme, SDS-PAGE [Ni 2007]
Molecular weight in Neotermes koshunensis: 60000 Da (x * 60000, recombinant His-tagged enzyme, SDS-PAGE) [Ni 2007]
pH optimum in Neotermes koshunensis: 5 (recombinant His-tagged enzyme) [Ni 2007]
pH range in Neotermes koshunensis: 4-8.5 (activity range) [Ni 2007]
Temperature optimum in Neotermes koshunensis: 50 °C (recombinant His-tagged enzyme) [Ni 2007]
Temperature range in Neotermes koshunensis: 10-50 °C (activity range) [Ni 2007]
Thermal stability in Neotermes koshunensis: 40 °C (purified recombinant His-tagged enzyme, 30 min, 80% remianing activity) [Ni 2007]; 45 °C (purified recombinant His-tagged enzyme, stable up to) [Ni 2007]; 50 °C (purified recombinant His-tagged enzyme, inactivation) [Ni 2007]
Cloning in Neotermes koshunensis: overexpression of His-tagged enzyme in Escherichia coli strain JM109 [Ni 2007]
Purification in Neotermes koshunensis: recombinant His-tagged enzyme 6.4fold from Escherichia coli to homogeneity by nickel affinity chromatography [Ni 2007]

Protein in Saccharomycopsis fibuligera: studied in [Gundllapalli 2007, Singhania 2013]
Substrates and products in Saccharomycopsis fibuligera: 4-nitrophenyl beta-D-glucopyranoside + H2O -> 4-nitrophenol + beta-D-glucose [Gundllapalli 2007]; avicel + H2O -> ? [Gundllapalli 2007]; cellobiose + H2O -> 2 beta-D-glucose [Gundllapalli 2007]; cellopentaose + H2O -> 5 D-glucose [Gundllapalli 2007]; cellotriose + H2O -> 3 D-glucose [Gundllapalli 2007]; BGL1 is a non-cellulolytic yeast enzyme, substrate specifiicty with beta-1,4 linkage-specific cellulosic substrates, overview [Gundllapalli 2007]
Inhibitors (-) in Saccharomycopsis fibuligera: D-glucose [Singhania 2013]
KM in Saccharomycopsis fibuligera: kinetics of wild-type and mutant enzymes [Gundllapalli 2007]
Variants in Saccharomycopsis fibuligera: fusion of BGL1 to the cellulose-binding domain CBD2 of Trichoderma reesei cellobiohydrolase CBHII, recombinant enzymes are constructed with single and double copies of CBD2 fused at the N-terminus of BGL1 to mimic the two-domain organization displayed by cellulolytic enzymes in nature, the mutant shows a 2-4fold increased activity compared to the wild-type enzyme [Gundllapalli 2007]
Molecular weight in Saccharomycopsis fibuligera: 220000 Da (recombinant wild-type enzyme) [Gundllapalli 2007]; 225000-230000 Da (recombinant mutant enzyme) [Gundllapalli 2007]
pH optimum in Saccharomycopsis fibuligera: 4.5 (assay at, substrate cellobiose) [Gundllapalli 2007]; 5 (assay at, substrate 4-nitrophenyl-beta-D-glucopyranoside) [Gundllapalli 2007]
pH range in Saccharomycopsis fibuligera: pH profile [Gundllapalli 2007]
Temperature optimum in Saccharomycopsis fibuligera: 22 °C (assay at room temperature, substrate cellobiose) [Gundllapalli 2007]; 37 °C (assay at, substrate 4-nitrophenyl-beta-D-glucopyranoside) [Gundllapalli 2007]
Temperature range in Saccharomycopsis fibuligera: temperature profile [Gundllapalli 2007]
Cloning in Saccharomycopsis fibuligera: expression of wild-type and mutant hybrid of BGL1-CBD2 domain with cellobiohydrolase CBHII in in Saccharomyces cerevisiae strain CENPK42 under the control of phosphoglycerate-kinase-1 promoter PGK1P and terminator PGK1T and yeast mating pheromone alpha-factor secretion signal MFalpha1S, subcloning in Escherichia coli [Gundllapalli 2007]; expressed in Saccharomyces cerevisiae [Singhania 2013]
Application in Saccharomycopsis fibuligera: industry (beta-glucosidase is a key enzyme involved in sugar-enzyme platform for fuel ethanol production from lignocellulosic biomass) [Singhania 2013]
Names used in Saccharomycopsis fibuligera: BGL1 [Gundllapalli 2007]; beta-D-glucoside glucohydrolase [Singhania 2013]; Bgl [Singhania 2013]

Protein in Penicillium brasilianum: bgl1 (A5A4M8) [Krogh 2010]
Substrates and products in Penicillium brasilianum: 4-nitrophenyl beta-D-glucopyranoside + H2O -> 4-nitrophenol + D-glucopyranose [Krogh 2010]; cellobiose + H2O -> 2 beta-D-glucose (BGL has significant lower affinity for cellobiose compared with 4-nitrophenyl-beta-D-glucopyranoside) [Krogh 2010]
Inhibitors (-) in Penicillium brasilianum: 4-nitrophenyl-beta-D-glucopyranoside (substrate inhibition) [Krogh 2010]; D-glucono-delta-lactone [Krogh 2010]; D-glucose [Krogh 2010]
Ki in Penicillium brasilianum: 0.012 mM for D-glucono-delta-lactone (recombinant enzyme, using cellobiose as substrate, in 50 mM sodium citrate buffer pH 4.8, at 22°C) [Krogh 2010]; 0.1 mM for D-glucono-delta-lactone (recombinant enzyme, using 4-nitrophenyl-beta-D-glucopyranoside as substrate, in 50 mM sodium citrate buffer pH 4.8, at 22°C) [Krogh 2010]; 1.1 mM for D-glucose (recombinant enzyme, using cellobiose as substrate, in 50 mM sodium citrate buffer pH 4.8, at 22°C) [Krogh 2010]; 2.3 mM for D-glucose (recombinant enzyme, using 4-nitrophenyl-beta-D-glucopyranoside as substrate, in 50 mM sodium citrate buffer pH 4.8, at 22°C) [Krogh 2010]
KM in Penicillium brasilianum: 0.09 mM for 4-nitrophenyl-beta-D-glucopyranoside (recombinant enzyme, in 50 mM sodium citrate buffer pH 4.8, at 22°C) [Krogh 2010]; 1.58 mM for cellobiose (recombinant enzyme, in 50 mM sodium citrate buffer pH 4.8, at 22°C) [Krogh 2010]
kcat in Penicillium brasilianum: 43 s-1 for cellobiose (recombinant enzyme, in 50 mM sodium citrate buffer pH 4.8, at 22°C) [Krogh 2010]; 118 s-1 for 4-nitrophenyl-beta-D-glucopyranoside (recombinant enzyme, in 50 mM sodium citrate buffer pH 4.8, at 22°C) [Krogh 2010]
Molecular weight in Penicillium brasilianum: 115000 Da (SDS-PAGE) [Krogh 2010]
pH optimum in Penicillium brasilianum: 4.8 [Krogh 2010]
Temperature optimum in Penicillium brasilianum: 70 °C (at pH values 4.16, 4.80 and 6.17) [Krogh 2010]
pI in Penicillium brasilianum: 3.9 (isoelectric focusing) [Krogh 2010]
pH stability in Penicillium brasilianum: 4-6 (stable in the range of pH 4.0 to 6.0 while outside this pH range no residual activity is measured, at 65°C the residual activity is 50% at pH 5.0 and 6.0 (after 24 h) and 20% at pH 4.0) [Krogh 2010]
Thermal stability in Penicillium brasilianum: 60 °C (no loss in activity after 24 h of incubation at 60°C at pH 4-6) [Krogh 2010]
Cloning in Penicillium brasilianum: expressed in Aspergillus oryzae [Krogh 2010]
Purification in Penicillium brasilianum: Q Sepharose column chromatography, Superdex 75 gel filtration, Resource Q column chromatography, Source 30S column chromatography, Superdex 200 gel filtration, and phenyl Sepharose column chromatography [Krogh 2010]
Names used in Penicillium brasilianum: Bgl [Krogh 2010]; GH3 beta-glucosidase [Krogh 2010]

Protein in Triglochin maritima: studied in [Nahrstedt 1979]
Substrates and products in Triglochin maritima: 4-methylumbelliferyl-beta-D-glucoside + H2O -> 4-methylumbelliferone + D-glucose [Nahrstedt 1979]; 4-nitrophenyl beta-D-glucoside + H2O -> 4-nitrophenol + D-glucose [Nahrstedt 1979]; dhurrin + H2O -> 4-hydroxybenzaldehyde + hydrogen cyanide + D-glucose [Nahrstedt 1979]; taxiphyllin + H2O -> 4-hydroxybenzaldehyde + hydrogen cyanide + D-glucose [Nahrstedt 1979]; triglochinin + H2O -> ? [Nahrstedt 1979]
KM in Triglochin maritima: 0.1 mM for 4-methylumbelliferyl-beta-D-glucoside (beta-glucosidase C, pH 5, 30°C) [Nahrstedt 1979]; 0.13 mM for 4-nitrophenyl-beta-D-glucoside (beta-glucosidase C, pH 5, 30°C) [Nahrstedt 1979]; 0.4 mM for Dhurrin (beta-glucosidase C, pH 5, 30°C) [Nahrstedt 1979]; 0.4 mM for taxiphyllin (beta-glucosidase C, pH 5, 30°C) [Nahrstedt 1979]; 0.6 mM for triglochinin (beta-glucosidase B, pH 5, 30°C) [Nahrstedt 1979]; 2 mM for Dhurrin (beta-glucosidase B, pH 5, 30°C) [Nahrstedt 1979]; 2 mM for 4-nitrophenyl-beta-D-glucoside (beta-glucosidase B, pH 5, 30°C) [Nahrstedt 1979]; 2 mM for 4-methylumbelliferyl-beta-D-glucoside (beta-glucosidase B, pH 5, 30°C) [Nahrstedt 1979]; 2 mM for triglochinin (beta-glucosidase C, pH 5, 30°C) [Nahrstedt 1979]
Molecular weight in Triglochin maritima: 120000 Da (beta-glucosidase B, +/-10%, determined by 5-20% linear sucrose gradient centrifugation) [Nahrstedt 1979]; 125000 Da (beta-glucosidase B, +/-10%, determined by Sephadex G 200) [Nahrstedt 1979]; 220000 Da (beta-glucosidase C, +/-10%, determined by 5-20% linear sucrose gradient centrifugation) [Nahrstedt 1979]; 290000 Da (beta-glucosidase C, +/-10%, determined by Sephadex G 200) [Nahrstedt 1979]
pH optimum in Triglochin maritima: 5 (beta-glucosidase C) [Nahrstedt 1979]; 5.2 (beta-glucosidase B) [Nahrstedt 1979]
Thermal stability in Triglochin maritima: 4 °C (beta-glucosidases B and C, stored at 4°C for several months without loss of activity) [Nahrstedt 1979]
Names used in Triglochin maritima: beta-glucosidase B [Nahrstedt 1979]; beta-glucosidase C [Nahrstedt 1979]

Protein in Manihot esculenta: cv Merah Jambu [Yeoh 1989]
Substrates and products in Manihot esculenta: (2-hydroxymethylphenyl)-beta-D-glucopyranoside + H2O -> 2-hydroxymethylphenol + beta-D-glucose (salicin) [Yeoh 1989]; 4-nitrophenyl beta-D-fucoside + H2O -> 4-nitrophenol + beta-D-fucose [Yeoh 1989]; 4-nitrophenyl beta-D-galactoside + H2O -> 4-nitrophenol + beta-D-galactose [Yeoh 1989]; 4-nitrophenyl beta-D-glucopyranoside + H2O -> 4-nitrophenol + D-glucopyranose [Yeoh 1989]; 4-nitrophenyl beta-D-mannopyranoside + H2O -> 4-nitrophenol + beta-D-mannopyranose [Yeoh 1989]; 4-nitrophenyl beta-D-xylopyranoside + H2O -> 4-nitrophenol + beta-D-xylose (low activity) [Yeoh 1989]; linamarin + H2O -> HCN + ? [Yeoh 1989]; prunasin + H2O -> D-mandelonitrile + beta-D-glucose [Yeoh 1989]
Inhibitors (-) in Manihot esculenta: Ag2+ [Yeoh 1989]; D-glucono-1,5-lactone (competitive inhibition) [Yeoh 1989]; imidazole (competitive inhibition with laminarin, non-competitive inhibition with 4-nitrophenyl-beta-D-glucopyranoside) [Yeoh 1989]
KM in Manihot esculenta: 0.26 mM for 4-nitrophenyl-beta-D-galactoside [Yeoh 1989]; 0.3 mM for 4-nitrophenyl-beta-D-glucopyranoside [Yeoh 1989]; 0.39 mM for 4-nitrophenyl-beta-D-xyloside [Yeoh 1989]; 0.42 mM for 4-nitrophenyl-beta-D-fucoside [Yeoh 1989]; 2.08 mM for linamarin [Yeoh 1989]; 3.56 mM for Salicin [Yeoh 1989]; 6.69 mM for p-nitrophenyl-beta-D-mannoside [Yeoh 1989]; 12.22 mM for prunasin [Yeoh 1989]
Source tissue in Manihot esculenta: leaf [Yeoh 1989]; peel [Yeoh 1989]; tuber cortex [Yeoh 1989]

Protein in Paecilomyces sp. (in: Eurotiomycetes): studied in [Yan 2008]
Substrates and products in Paecilomyces sp. (in: Eurotiomycetes): 4-nitrophenyl beta-D-glucopyranoside + H2O -> 4-nitrophenol + beta-D-glucose (best substrate) [Yan 2008]; cellobiose + H2O -> beta-D-glucose + alpha-D-glucose (low activity) [Yan 2008]; gentiobiose + H2O -> 2 beta-D-glucose [Yan 2008]; ginsenoside Rb1 + H2O -> ? [Yan 2008]; ginsenoside Rd + H2O -> ? [Yan 2008]; maltose is a poor substrate, no activity with ginsenoside Rg3, Rb2, and Rb3, and with 4-nitrophenyl-alpha-D-glucopyranoside and 4-nitrophenyl-beta-D-xylopyranoside [Yan 2008]; sophorose + H2O -> 2 beta-D-glucose (low activity) [Yan 2008]
KM in Paecilomyces sp. (in: Eurotiomycetes): 0.072 mM for ginsenoside Rb1 (pH 3.5, 45°C) [Yan 2008]; 0.111 mM for 4-nitrophenyl-beta-D-glucopyranoside (pH 3.5, 45°C) [Yan 2008]; 0.805 mM for ginsenoside Rd (pH 3.5, 45°C) [Yan 2008]
Specific activity in Paecilomyces sp. (in: Eurotiomycetes): 56.7 µmol/min/mg (purified enzyme, substrate ginsenoside Rb1) [Yan 2008]; 129.4 µmol/min/mg (purified enzyme, substrate ginsenoside Rd) [Yan 2008]; 170.5 µmol/min/mg (purified enzyme, substrate 4-nitrophenyl-beta-D-glucopyranoside) [Yan 2008]
Subunits in Paecilomyces sp. (in: Eurotiomycetes): trimer (3 * 102000, SDS-PAGE) [Yan 2008]
Molecular weight in Paecilomyces sp. (in: Eurotiomycetes): 102000 Da (3 * 102000, SDS-PAGE) [Yan 2008]; 305000 Da (gel filtration) [Yan 2008]
pH optimum in Paecilomyces sp. (in: Eurotiomycetes): 3.5 [Yan 2008]
pH range in Paecilomyces sp. (in: Eurotiomycetes): 3-4 (rapid decrease in activity below pH 3.0 and above pH 4.0) [Yan 2008]
Temperature optimum in Paecilomyces sp. (in: Eurotiomycetes): 55 °C [Yan 2008]
pH stability in Paecilomyces sp. (in: Eurotiomycetes): 3-7 (purified enzyme, 4 h, 45°C, stable) [Yan 2008]
Thermal stability in Paecilomyces sp. (in: Eurotiomycetes): 55 °C (purified enzyme, 4 h, pH 3.5, stable up to, rapid decrease in activity above) [Yan 2008]
Purification in Paecilomyces sp. (in: Eurotiomycetes): native enzyme 144fold by ammonium sulfate fractionation, anion exchange chromatography, and affinity chromatography on microcrystalline cellulose, to homogeneity, method optimization, overview [Yan 2008]

Protein in Carapichea ipecacuanha: GLU1 (B6ZKM3) [Nomura 2008]
Substrates and products in Carapichea ipecacuanha: 6-O-methyl-N-deacetylipecoside + H2O -> ? (90.5% of the efficiency with N-deacetylipecoside) [Nomura 2008]; ipecoside + H2O -> ? (586% of the efficiency with N-deacetylipecoside) [Nomura 2008]; isoform IpeGlu1 preferentially hydrolyzes glucosidic Ipecac alkaloids except for their lactams, but shows poor or no activity toward other substrates, including terpenoid-indole alkaloid glucosides. IpeGlu1 activity is extremely poor toward 7-O-methyl and 6,7-O,O-dimethyl derivatives. 6-O-methyl derivatives are hydrolyzed as efficiently as non-methylated substrates. IpeGlu1 lacks stereospecificity for its substrates. 1(R)-epimers are preferred to 1(S)-epimers [Nomura 2008]; N-deacetylipecoside + H2O -> ? [Nomura 2008]; strictosidine + H2O -> ? (12.6% of the efficiency with N-deacetylipecoside) [Nomura 2008]; vincoside + H2O -> ? (25.1% of the efficiency with N-deacetylipecoside) [Nomura 2008]
Inhibitors (-) in Carapichea ipecacuanha: Cu2+ (1 mM, 50% residual activity) [Nomura 2008]; Fe3+ (1 mM, 46% residual activity) [Nomura 2008]; not inhibitory: EDTA, 2-mercaptoethanol [Nomura 2008]; Zn2+ (1 mM, 64% residual activity) [Nomura 2008]
KM in Carapichea ipecacuanha: 0.1 mM for ipecoside (pH 5.0, 30°C) [Nomura 2008]; 0.19 mM for strictosidine (pH 5.0, 30°C) [Nomura 2008]; 0.29 mM for vincoside (pH 5.0, 30°C) [Nomura 2008]; 0.32 mM for N-deacetylipecoside (pH 5.0, 30°C) [Nomura 2008]; 0.39 mM for 6-O-methyl-N-deacetylipecoside (pH 5.0, 30°C) [Nomura 2008]
kcat in Carapichea ipecacuanha: 2.1 s-1 for strictosidine (pH 5.0, 30°C) [Nomura 2008]; 6.4 s-1 for vincoside (pH 5.0, 30°C) [Nomura 2008]; 28.2 s-1 for N-deacetylipecoside (pH 5.0, 30°C) [Nomura 2008]; 31.1 s-1 for 6-O-methyl-N-deacetylipecoside (pH 5.0, 30°C) [Nomura 2008]; 51.6 s-1 for ipecoside (pH 5.0, 30°C) [Nomura 2008]
Names used in Carapichea ipecacuanha: Glu1 [Nomura 2008]

Protein in Monascus purpureus: studied in [Daroit 2008]
Substrates and products in Monascus purpureus: 4-nitrophenyl beta-D-cellobioside + 2 H2O -> 4-nitrophenol + 2 D-glucose (product: glucosyl residues are removed from the non-reducing end of substrate) [Daroit 2008]; 4-nitrophenyl beta-D-glucopyranoside + H2O -> 4-nitrophenol + D-glucose [Daroit 2008]; cellobiose + H2O -> 2 D-glucose [Daroit 2008]; maltose + H2O -> 2 D-glucose (at 125% of the rate with cellobiose) [Daroit 2008]; n-octyl-beta-D-glucopyranoside + H2O -> n-octanol + D-glucose (at 75% of the rate with cellobiose) [Daroit 2008]; salicin + H2O -> salicyl alcohol + D-glucose (at 70% of the rate with cellobiose) [Daroit 2008]
Activators (+) in Monascus purpureus: ethanol (slight stimulation at low concentrations) [Daroit 2008]; methanol (slight stimulation at low concentrations) [Daroit 2008]
Inhibitors (-) in Monascus purpureus: D-glucose (10 mM, 42% residual activity) [Daroit 2008]; HgCl2 (5 mM, 14% residual activity) [Daroit 2008]; K2Cr2O7 (5 mM, 49% residual activity) [Daroit 2008]; K2CrO4 (5 mM, 80% residual activity) [Daroit 2008]; not inhibitory: 2-mercaptoethanol, sodium dodecyl sulfate, EDTA [Daroit 2008]
Specific activity in Monascus purpureus: 84.3 µmol/min/mg (pH 4.5, 37°C) [Daroit 2008]
pH optimum in Monascus purpureus: 5.5 [Daroit 2008]
Temperature optimum in Monascus purpureus: 50 °C [Daroit 2008]
Thermal stability in Monascus purpureus: 50 °C (2 h, completely stable) [Daroit 2008]; 60 °C (1 h, 83% residual activity) [Daroit 2008]; 70 °C (half-life 1.8 min) [Daroit 2008]
Storage in Monascus purpureus: -15°C, 60 days, no significant loss in activity [Daroit 2008]; 5°C, 60 days, no significant loss in activity [Daroit 2008]

Protein in Orobanche minor: studied in [Sasanuma 2010]
Substrates and products in Orobanche minor: 4-nitrophenyl beta-D-glucopyranoside + H2O -> 4-nitrophenol + D-glucopyranose [Sasanuma 2010]; does not hydrolyze the cell wall of Orobanche minor or cellohexaose [Sasanuma 2010]; salicin + H2O -> ? [Sasanuma 2010]
Metals and ions in Orobanche minor: Ca2+ (stimulates activity) [Sasanuma 2010]
Inhibitors (-) in Orobanche minor: Ag+ [Sasanuma 2010]; cellobiose (complete inhibition at 1 mM) [Sasanuma 2010]; D-glucose (complete inhibition at 1 mM) [Sasanuma 2010]; Hg2+ [Sasanuma 2010]; Monoiodoacetic acid [Sasanuma 2010]
KM in Orobanche minor: 0.12 mM for Salicin [Sasanuma 2010]
Specific activity in Orobanche minor: 0.07 µmol/min/mg (crude extract) [Sasanuma 2010]; 21.3 µmol/min/mg (purified enzyme) [Sasanuma 2010]
Source tissue in Orobanche minor: flower [Sasanuma 2010]; root tubercle [Sasanuma 2010]; shoot [Sasanuma 2010]
Molecular weight in Orobanche minor: 33000 Da (estimated from SDS-PAGE) [Sasanuma 2010]
pH optimum in Orobanche minor: 5 [Sasanuma 2010]
Temperature optimum in Orobanche minor: 50 °C [Sasanuma 2010]
pH stability in Orobanche minor: 4-10 (stable between pH 4.0 and 10.0 at 4°C) [Sasanuma 2010]
Thermal stability in Orobanche minor: 50 °C (the enzyme is stable up to 50°C) [Sasanuma 2010]
Purification in Orobanche minor: CM-Sephadex C-50 gel filtration, DEAE-Sephadex A-50 gel filtration, Sephadex G-200 gel filtration, and Con A Sepharose column chromatography [Sasanuma 2010]

Protein in Terrabacter ginsenosidimutans: studied in [An 2010]
Substrates and products in Terrabacter ginsenosidimutans: 2-nitrophenyl beta-D-glucopyranoside + H2O -> 2-nitrophenol + D-glucopyranose [An 2010]; 3-O-[beta-D-glucopyranosyl-(1-2)-beta-D-glucopyranosyl]-20-O-[beta-D-glucopyranosyl-(1-6)-beta-D-glucopyranosyl]-20(S)-protopanaxadiol + 2 H2O -> 20-O-[beta-D-glucopyranosyl-(1-6)-beta-D-glucopyranosyl]-20(S)-protopanaxadiol + 2 D-glucose (Conversion of ginsenoside Rb1 to gypenoside LXXV. BgpA catalyzes the hydrolysis of the two glucose moieties attached to the C-3 position of ginsenoside Rb1, and the outer glucose attached to the C-20 position. Cleavages occur in a defined order, with the outer glucose of C-3 cleaved first, followed by the inner glucose of C-3, and finally the outer glucose of C-20. BgpA selectively and sequentially converts ginsenoside Rb1 to the rare ginsenosides gypenoside XVII, gypenoside LXXV, and then C-K) [An 2010]; 3-O-[beta-D-glucopyranosyl-(1-2)-beta-D-glucopyranosyl]-20-O-[beta-D-glucopyranosyl-(1-6)-beta-D-glucopyranosyl]-20(S)-protopanaxadiol + 3 H2O -> 20-O-(beta-D-glucopyranosyl)-20(S)-protopanaxadiol + 3 D-glucose (Conversion of ginsenoside Rb1 to C-K. BgpA catalyzes the hydrolysis of the two glucose moieties attached to the C-3 position of ginsenoside Rb1, and the outer glucose attached to the C-20 position. Cleavages occur in a defined order, with the outer glucose of C-3 cleaved first, followed by the inner glucose of C-3, and finally the outer glucose of C-20. BgpA selectively and sequentially converts ginsenoside Rb1 to the rare ginsenosides gypenoside XVII, gypenoside LXXV, and then C-K) [An 2010]; 3-O-[beta-D-glucopyranosyl-(1-2)-beta-D-glucopyranosyl]-20-O-[beta-D-glucopyranosyl-(1-6)-beta-D-glucopyranosyl]-20(S)-protopanaxadiol + H2O -> 3-O-beta-D-glucopyranosyl-20-O-[beta-D-glucopyranosyl-(1-6)-beta-D-glucopyranosyl]-20(S)-protopanaxadiol + D-glucose (Conversion of ginsenoside Rb1 to gypenoside XVII. BgpA catalyzes the hydrolysis of the two glucose moieties attached to the C-3 position of ginsenoside Rb1, and the outer glucose attached to the C-20 position. Cleavages occur in a defined order, with the outer glucose of C-3 is cleaved first, followed by the inner glucose of C-3, and finally the outer glucose of C-20. BgpA selectively and sequentially converts ginsenoside Rb1 to the rare ginsenosides gypenoside XVII, gypenoside LXXV, and then C-K) [An 2010]; 4-nitrophenyl beta-D-glucopyranoside + H2O -> 4-nitrophenol + D-glucopyranose [An 2010]
Inhibitors (-) in Terrabacter ginsenosidimutans: Hg2+ (significant inhibition) [An 2010]
KM in Terrabacter ginsenosidimutans: 0.14 mM for 3-O-[beta-D-glucopyranosyl-(1-2)-beta-D-glucopyranosyl]-20-O-[beta-D-glucopyranosyl-(1-6)-beta-D-glucopyranosyl]-20(S)-protopanaxadiol (pH 7.0, 37°C) [An 2010]; 4.2 mM for 4-nitrophenyl-beta-D-glucopyranoside (pH 7.0, 37°C) [An 2010]
Subunits in Terrabacter ginsenosidimutans: trimer (SDS-PAGE, 3 * 70000) [An 2010]
Molecular weight in Terrabacter ginsenosidimutans: 70000 Da (SDS-PAGE) [An 2010]; 193000 Da (native protein, gel filtration) [An 2010]
pH optimum in Terrabacter ginsenosidimutans: 7 (assay at, optimum pH) [An 2010]
pH range in Terrabacter ginsenosidimutans: 5-10 [An 2010]
Temperature optimum in Terrabacter ginsenosidimutans: 37 °C (assay at) [An 2010]; 45 °C (optimal temperature) [An 2010]
pH stability in Terrabacter ginsenosidimutans: 4 (no activity) [An 2010]
Thermal stability in Terrabacter ginsenosidimutans: 37-45 °C (enzyme is stable at temperatures lower than 37°C, and about 32% of the activity is lost after incubation at 45°C for 30 min) [An 2010]
Cloning in Terrabacter ginsenosidimutans: expressed in Escherichia coli as a GST-tagged fusion protein [An 2010]
Purification in Terrabacter ginsenosidimutans: using a glutathione-Sepharose 4B column [An 2010]
Names used in Terrabacter ginsenosidimutans: beta-glucosidase [An 2010]; bgpA [An 2010]

References:
[Saha 1996] Saha, B.C.; Bothast, R.J. Production, purification, and characterization of a highly glucose-tolerant novel beta-glucosidase from Candida peltata (1996), Appl. Environ. Microbiol., 62, 3165-3170.
[Yeoh 1989] Yeoh, H.H. Kinetic properties of beta-glucosidase from Cassava (1989), Phytochemistry, 28, 721-724.
[Pocsi 1988] Pocsi, I.; Kiss, L. Kinetic studies on the broad-specificity beta-D-glucosidase from pig kidney (1988), Biochem. J., 256, 139-146.
[Ni 2007] Ni, J.; Tokuda, G.; Takehara, M.; Watanabe, H. Heterologous expression and enzymatic characterization of beta-glucosidase from the drywood-eating termite, Neotermes koshunensis (2007), Appl. Entomol. Zool., 42, 457-463.
[Yan 2008] Yan, Q.; Zhou, W.; Li, X.; Feng, M.; Zhou, P. Purification method improvement and characterization of a novel ginsenoside-hydrolyzing beta-glucosidase from Paecilomyces Bainier sp. 229 (2008), Biosci. Biotechnol. Biochem., 72, 352-359.
[Gundllapalli 2007] Gundllapalli, S.B.; Pretorius, I.S.; Cordero Otero, R.R. Effect of the cellulose-binding domain on the catalytic activity of a beta-glucosidase from Saccharomycopsis fibuligera (2007), J. Ind. Microbiol. Biotechnol., 34, 413-421.
[Gonzalez-Pombo 2008] Gonzalez-Pombo, P.; Perez, G.; Carrau, F.; Guisan, J.M.; Batista-Viera, F.; Brena, B.M. One-step purification and characterization of an intracellular beta-glucosidase from Metschnikowia pulcherrima (2008), Biotechnol. Lett., 30, 1469-1475.
[Nomura 2008] Nomura, T.; Quesada, A.L.; Kutchan, T.M. The new beta-D-glucosidase in terpenoid-isoquinoline alkaloid biosynthesis in Psychotria ipecacuanha (2008), J. Biol. Chem., 283, 34650-34659.
[Daroit 2008] Daroit, D.J.; Simonetti, A.; Hertz, P.F.; Brandelli, A. Purification and characterization of an extracellular beta-glucosidase from Monascus purpureus (2008), J. Microbiol. Biotechnol., 18, 933-941.
[Krogh 2010] Krogh, K.B.; Harris, P.V.; Olsen, C.L.; Johansen, K.S.; Hojer-Pedersen, J.; Borjesson, J.; Olsson, L. Characterization and kinetic analysis of a thermostable GH3 beta-glucosidase from Penicillium brasilianum (2010), Appl. Microbiol. Biotechnol., 86, 143-154.
[Sasanuma 2010] Sasanuma, I.; Hirakawa, G. Purification and characterization of a beta-glucosidase from the root parasitic plant Orobanche minor Sm. (2010), Biosci. Biotechnol. Biochem., 74, 646-648.
[An 2010] An, D.S.; Cui, C.H.; Lee, H.G.; Wang, L.; Kim, S.C.; Lee, S.T.; Jin, F.; Yu, H.; Chin, Y.W.; Lee, H.K.; Im, W.T.; Kim, S.G. Identification and characterization of a novel Terrabacter ginsenosidimutans sp. nov. beta-glucosidase that transforms ginsenoside Rb1 into the rare gypenosides XVII and LXXV (2010), Appl. Environ. Microbiol., 76, 5827-5836.
[Nahrstedt 1979] Nahrstedt, A.; Hosel, W.; Walther, A. Characterization of cyanogenic glucosides and beta-glucosidases in Triglochin maritima seedlings (1979), Phytochemistry, 18, 1137-1141.
[Singhania 2013] Singhania, R.R.; Patel, A.K.; Sukumaran, R.K.; Larroche, C.; Pandey, A. Role and significance of beta-glucosidases in the hydrolysis of cellulose for bioethanol production (2013), Biores. Technol., 127, 500-507.